Curated chemical-gene interactions, Comparative Toxicogenomics Database
Organism: Danio rerio

Effects on cell and tissue processes:
- [mefentrifluconazole affects glutamine metabolic process] which affects the abundance of the compound, in Liver (PMID 34999168)

Compound: Glutamine (MeSH D005973)
